post-GPI attachment to proteins factor 3
KEGG ortholog K23553
Symbol: PGAP3, PER1

Reactions catalysed:
* C22963 + H2O <=> C22964 + Unsaturated fatty acid (R13394)
* C22966 + H2O <=> C22967 + Unsaturated fatty acid (R13395)

Pathways:
* Glycosylphosphatidylinositol (GPI)-anchor biosynthesis (map00563)
* Metabolic pathways (map01100)

Modules:
* GPI-anchor remodeling (M00983)

Diseases:
* Hyperphosphatasia with mental retardation syndrome (H01488)
* Inherited glycosylphosphatidylinositol deficiencies (H01489)

Functional classification:
* KEGG Orthology (KO) > Brite Hierarchies > Protein families: genetic information processing > Membrane trafficking
* Membrane trafficking > Endoplasmic reticulum (ER) - Golgi transport > Others > Post-GPI attachment to proteins factors (PGAP)

Genes in model organisms:
* Homo sapiens (human): PGAP3
* Mus musculus (house mouse): Pgap3
* Drosophila melanogaster (fruit fly): PGAP3
* Caenorhabditis elegans (nematode): pgap-3
* Saccharomyces cerevisiae (budding yeast): PER1
* Arabidopsis thaliana (thale cress): AT1G16560, AT5G62130
* Rattus norvegicus (rat): Pgap3
* Danio rerio (zebrafish): pgap3
* Schizosaccharomyces pombe (fission yeast): pga3
* Oryza sativa japonica (Japanese rice): 4338126, 4349159

Cross-references:
* COG: COG5237

References:
* Nezu M et al. Identification of the CAB2/hCOS16 gene required for the repair of DNA double-strand breaks on a core amplified region of the 17q12 locus in breast and  gastric cancers. Jpn J Cancer Res 93:1183-6 (2002) doi:10.1111/j.1349-7006.2002.tb01221.x
* Fujita M et al. PER1 is required for GPI-phospholipase A2 activity and involved in lipid remodeling of GPI-anchored proteins. Mol Biol Cell 17:5253-64 (2006) doi:10.1091/mbc.e06-08-0715
